MNXR159383: 2-lysophosphatidylethanolamine O-acyl transferase (18:2(9Z,12Z)/20:4(5Z,8Z,11Z,14Z))

Reaction: 1-18:2(9Z,12Z)-2-lysophosphatidylethanolamine (MNXM1091656) + (5Z,8Z,11Z,14Z)-eicosatetraenoyl-CoA (MNXM1104493) = Phosphatidylethanolamine(18:2(9Z,12Z)/20:4(5Z,8Z,11Z,14Z)) (MNXM1093895) + CoA (MNXM727276)
Not balanced or not checked.
Compounds:
- 1-18:2(9Z,12Z)-2-lysophosphatidylethanolamine (MNXM1091656; biggM:1agpe182)
- (5Z,8Z,11Z,14Z)-eicosatetraenoyl-CoA (MNXM1104493; chebi:57368), C41H62N7O17P3S, charge -4, SMILES CCCCC/C=C\C/C=C\C/C=C\C/C=C\CCCC(=O)SCCNC(=O)CCNC(=O)[C@H](O)C(C)(C)COP(=O)([O-])OP(=O)([O-])OC[C@H]1O[C@@H](N2C=NC3=C2N=CN=C3N)[C@H](O)[C@@H]1OP(=O)([O-])[O-]
- Phosphatidylethanolamine(18:2(9Z,12Z)/20:4(5Z,8Z,11Z,14Z)) (MNXM1093895; biggM:pe182n6204n6)
- CoA (MNXM727276; chebi:57287), C21H32N7O16P3S, charge -4, SMILES CC(C)(COP(=O)([O-])OP(=O)([O-])OC[C@H]1O[C@@H](N2C=NC3=C2N=CN=C3N)[C@H](O)[C@@H]1OP(=O)([O-])[O-])[C@@H](O)C(=O)NCCC(=O)NCCS

The same reaction in each source database:
- BiGG LPEAT_LNA_ARA_sn2_c (2-lysophosphatidylethanolamine O-acyl transferase (18:2(9Z,12Z)/20:4(5Z,8Z,11Z,14Z))): Coenzyme A + Phosphatidylethanolamine(18:2(9Z,12Z)/20:4(5Z,8Z,11Z,14Z)) = C20:4-CoA + 1-18:2(9Z,12Z)-2-lysophosphatidylethanolamine
